Napropamide: biotransformation pathway (enviPath, Eawag-Soil (single-step))

The route of aerobic degradation has been investigated in two soils. Degradation of the napropamide molecule occurred in aerobic soil at 20°C with loss of the N-alkyl group via hydrolysis to yield 2-(1-naphthyloxy)propionic acid (NOPA) and then to non-extractable bound residues and CO2 (Shaw 2001). In an earlier study (Lay 1989) carried out at 30°C with soil at 75% of the water holding capacity, two additional metabolites desethyl napropamide (DE-NPAM) and 1,4-naphthoquinone (NQ) were identified. 14CO2 was liberated following application of 14C-napropamide labelled in the 1-naphthyl position indicating a further breakdown of NOPA by ring cleavage. In addition bound residues were formed, showing that incorporation into soil organic matter also occurs. Analysis of soil bound 14C revealed the presence of 14C-fulvic acid and 14C-humic acid fractions. The metabolite NOPA was found at a maximum of 1.5% of the applied radioactivity (AR) at 90 days and declined to 0.4% at 120 days. Other minor metabolites were observed (all <5%) but they were not identified. No metabolites were detected that could exceed the trigger value of 10% AR.

Transformation steps:
1. CCN(CC)C(=O)C(C)OC1=CC=CC2=C1C=CC=C2 => CCNC(=O)C(C)OC1=CC=CC2=C1C=CC=C2
2. CCNC(=O)C(C)OC1=CC=CC2=C1C=CC=C2 => CC(C(=O)O)OC1=CC=CC2=C1C=CC=C2
3. CC(C(=O)O)OC1=CC=CC2=C1C=CC=C2 => 1-Naphthol (C1=CC2=C(C=C1)C(=CC=C2)O)
4. 1-Naphthol (C1=CC2=C(C=C1)C(=CC=C2)O) => NQ (C1=CC2=C(C=C1)C(=O)C=CC2=O)
5. NQ (C1=CC2=C(C=C1)C(=O)C=CC2=O) => Phthalic acid (C1=CC(=C(C=C1)C(=O)O)C(=O)O)